Organism: Burkholderia orbicola (strain MC0-3)

Sub-pathway: L-methionine from L-homocysteine (MetE route)
Step 1 of 1: 5-methyltetrahydropteroyltriglutamate--homocysteine methyltransferase, gene metE (Bcenmc03_4982), UniProt B1K5S8, EC 2.1.1.14
  5-methyltetrahydropteroyltri-L-glutamate + L-homocysteine = tetrahydropteroyltri-L-glutamate + L-methionine [RHEA:21196]
  Cofactors: Zn(2+)
  Function: Catalyzes the transfer of a methyl group from 5-methyltetrahydrofolate to homocysteine resulting in methionine formation.
  Evidence for the pathway: by sequence model

Sub-pathway: O-succinyl-L-homoserine from L-homoserine
Step 1 of 1: Homoserine O-succinyltransferase, gene metXS (Bcenmc03_3115), UniProt B1K0G8, EC 2.3.1.46
  L-homoserine + succinyl-CoA = O-succinyl-L-homoserine + CoA [RHEA:22008]
  Location: Cytoplasm
  Function: Transfers a succinyl group from succinyl-CoA to L-homoserine, forming succinyl-L-homoserine.
  Evidence for the pathway: by sequence model

Pathway: L-methionine biosynthesis via de novo pathway (amino-acid biosynthesis) in Burkholderia orbicola (strain MC0-3).
